# beta-glucan degradation locus of Paenibacillus sp. JDR-2 (PUL0187)

Experimentally studied polysaccharide utilization locus (dbCAN-PUL).
Substrate: beta-glucan
Direction: degradation
Organism: Paenibacillus sp. JDR-2
Genome: NC_012914.1, 1124076-1136568
Loci: PJDR2_RS04870-PJDR2_RS4900
Evidence: qRT-PCR, enzyme activity assay
PMID: 26746717
CAZyme families: GH16_21,SLH|CBM54|GH16_3|CBM4|CBM4|CBM6|CBM4|CBM4
Paper: A 1,3-1,4-beta-Glucan Utilization Regulon in Paenibacillus sp. Strain JDR-2. 26746717, Appl Environ Microbiol. 2016 Jan 8;82(6):1789-1798. doi: 10.1128/AEM.03526-15.

Paenibacillus sp. strain JDR-2 (Paenibacillus JDR-2) secretes a multimodular cell-associated glycoside hydrolase family 10 (GH10) endoxylanase (XynA10A1) that catalyzes the depolymerization of methylglucuronoxylan (MeGXn) and rapidly assimilates the products of depolymerization. Efficient utilization of MeGXn has been postulated to result from the coupling of the processes of exocellular depolymerization and assimilation of oligosaccharide products, followed by intracellular metabolism. Growth and substrate utilization patterns with barley glucan and laminarin similar to those observed with MeGXn as a substrate suggest similar processes for 1,3-1,4-beta-glucan and 1,3-beta-glucan depolymerization and product assimilation. The Paenibacillus JDR-2 genome includes a cluster of genes encoding a secreted multimodular GH16 beta-glucanase (Bgl16A1) containing surface layer homology (SLH) domains, a secreted GH16 beta-glucanase with only a catalytic domain (Bgl16A2), transporter proteins, and transcriptional regulators. Recombinant Bgl16A1 and Bgl16A2 catalyze the formation of trisaccharides, tetrasaccharides, and larger oligosaccharides from barley glucan and of mono-, di-, tri-, and tetrasaccharides and larger oligosaccharides from laminarin. The lack of accumulation of depolymerization products during growth and a marked preference for polymeric glucan over depolymerization products support a process coupling extracellular depolymerization, assimilation, and intracellular metabolism for beta-glucans similar to that ascribed to the GH10/GH67 xylan utilization system in Paenibacillus JDR-2. Coordinate expression of genes encoding GH16 beta-glucanases, transporters, and transcriptional regulators supports their role as a regulon for the utilization of soluble beta-glucans. As in the case of the xylan utilization regulons, this soluble beta-glucan regulon provides advantages in the growth rate and yields on polymeric substrates and may be exploited for the efficient conversion of plant-derived polysaccharides to targeted products.

Genes in order:

PJDR2_RS04870, 1-1629 (-): transcription factor, HTH_AraC,HTH_AraC,DBD-SUPERFAMILY + 0036286,DBD-SUPERFAMILY + 0035607
PJDR2_RS04875, 1640-3352 (-): transporter, TC 8.A.59.2.1
PJDR2_RS04880, 3488-4456 (+): transporter, TC 3.A.1.1.9
PJDR2_RS04885, 4470-5348 (+): transporter, TC 3.A.1.1.9
PJDR2_RS04890, 5412-9713 (+): CAZyme, SLH + CBM54 + GH16_3 + CBM4 + CBM4 + CBM6 + CBM4 + CBM4
PJDR2_RS04895, 9807-10520 (+): CAZyme, GH16_21
PJDR2_RS04900, 10769-12493 (+): transporter, TC 3.A.1.1.9